CYC7 (SGD:S000000765)
Organism: Saccharomyces cerevisiae S288C
Type: Gene Ontology causal activity model

Annotated activities:
- CYC7 has electron transfer activity [direct assay: PMID 7814361]
- CYC7 acts in mitochondrial electron transport, ubiquinol to cytochrome c [direct assay: PMID 7814361]
- CYC7 acts in mitochondrial electron transport, cytochrome c to oxygen [direct assay: PMID 7814361]
Other statements:
- CYC7 (located in mitochondrial intermembrane space) [direct assay: PMID 8636074]
- CYC7 (located in mitochondrion) [high throughput direct assay: PMID 16823961]